PSMA3: innate immunity interactions
Curated in InnateDB. Organism: Homo sapiens.

ATP6V0C interacts with PSMA3 (physical association). two hybrid, PMID 25416956
IKBKG interacts with PSMA3 (physical association). protein array, PMID 20098747
PML interacts with PSMA3 (physical association). coimmunoprecipitation, epithelial cell, embryonic kidney cell line, PMID 21988832; affinity chromatography technology, PMID 21988832